# H2ax (H2A.X variant histone)

Organism: Mus musculus
Source: PhosphoSitePlus regulatory sites

Modified sites with a known effect (2):
- S139 phosphorylation: GKKASQAsQEY____ | function: activity, induced; molecular association, regulation; methylation; intracellular localization | process: DNA repair, induced; carcinogenesis, inhibited; carcinogenesis, altered; chromatin organization, altered; apoptosis, induced; transcription, induced; DNA repair, inhibited | protein binding: MDC1 (induced) | PMID 11571274; 16818236; 18158901; 31488723; 33594057; 33961949; 35393561; 37106126; 38383062; 38486486
- Y142 phosphorylation: ASQASQEy_______ | process: cell cycle regulation; DNA repair, induced; carcinogenesis, inhibited; chromatin organization, altered; apoptosis, induced; apoptosis, inhibited | PMID 31902729; 34330317; 38486486

Protein type: DNA repair, damage; DNA-binding; Helicase
UniProt: P27661
